Automatic matches of the figure's words to Homo sapiens gene names (unchecked): WT1, JUND, PDGFB, PDGFA, PDGFC, PDGFD, JUN, FOS, FOSB, FOSL2, JUNB, FOSL1

Caption: The role and signaling pathways of TCF21 in coronary heart disease. The TCF21 risk alleles (rs12190287-C or rs12524865-C) might result in increased TCF21 expression upon activation of PDGF signaling, and WT1could inhibit AP-1 mediated transcription and c-Jun mediated rs12190287 activation, leading to reduced expression of TCF21. In addition, TCF21 could block the MYOCD-SRF pathway to inhibit the differentiation of VSMCs in atherosclerotic plaque.
Paper: The Role of Transcription Factor 21 in Epicardial Cell Differentiation and the Development of Coronary Heart Disease. Haochang Hu, et al. Front Cell Dev Biol. 2020;8:457. PMC7290112, FIGURE 2
Pathway figure: Role and signaling pathways of TCF21 in coronary heart disease
